Pathway figure: Action of Janus kinase (JAK) inhibitors in alopecia areata (AA)
Paper: Evaluating Current and Emergent JAK Inhibitors for Alopecia Areata: A Narrative Review. Katherine Sanchez, et al. Dermatol Ther (Heidelb). 2025 Oct;15(10). PMC12454744, F1
Text mining of the figure suggests these Homo sapiens genes: IL15, JAK1, JAK2, JAK3, TYK2

Caption: Mechanism of action of Janus kinase (JAK) inhibitors in alopecia areata (AA). AA is driven by IL-15 signaling from the outer root sheath, leading to activation of the JAK-STAT pathway via the IFN-γ receptor and subsequent upregulation of pathogenic CD8⁺ NKG2D⁺ T cells. This immune response promotes inflammation and hair follicle destruction, as shown in the affected hair follicle on the left. JAK inhibitors, such as baricitinib, deuruxolitinib, and ritlecitinib, disrupt this pathway by blocking JAK-STAT signaling, thereby reducing CD8⁺ NKG2D⁺ T cell activation and halting disease progression, shown on the right
